Lens fiber cell morphogenesis enabled by pikfyve Drer
GO-CAM causal activity model. Organism: Danio rerio.

Activities:
1. activity of pikfyve [mutant phenotype: PMID 35023829]
   is causally upstream of or within lens fiber cell morphogenesis [mutant phenotype: PMID 35023829]
Other statements:
- lens fiber cell morphogenesis
- molecular_function
- pikfyve

Gene products: pikfyve